allR regulon
Escherichia coli str. K-12 substr. MG1655, Abasy Atlas

Regulator gene: b0506, DNA-binding transcriptional repressor AllR

Repressed targets (9):
- allB (b0512), allantoinase monomer: strong evidence
- allA (b0505), ureidoglycolate lyase: strong evidence
- glxK (b0514), glycerate kinase II: strong evidence
- hyi (b0508), hydroxypyruvate isomerase: strong evidence
- gcl (b0507), glyoxylate carboligase: strong evidence
- glxR (b0509), tartronate semialdehyde reductase 2: strong evidence
- allS (b0504), AllS transcriptional activator: strong evidence
- ybbY (b0513), predicted uracil/xanthine transporter: strong evidence
- ybbW (b0511), YbbW NCS1 Transporter: strong evidence
